SynGO synapse annotation of Gabrg2
Organism: Rattus norvegicus
Type: Gene Ontology causal activity model
Rationale: Fig.5: "An asymmetrical synapse (double arrows) made by a mossy fiber terminal (mt) with a granule cell dendrite (d) is immunopositive for the γ2 subunit. Particles also are present on the extrasynaptic dendritic membranes (arrowheads). B," Fig.7: "Colocalization of the α1 (20-nm gold), β2/3 (5-nm gold), and γ2 (10-nm gold) subunits of the GABAA receptor in Golgi synapses of the mouse cerebellum.". Experimental description: Fig.5: "Postembedding immunogold reactions are shown on Lowicryl resin-embedded rat cerebellum" Fig.7: "Colocalization of the α1 (20-nm gold), β2/3 (5-nm gold), and γ2 (10-nm gold) subunits of the GABAAreceptor in Golgi synapses of the mouse cerebellum."
Gene products: Gabrg2

Annotated activities:
1. activity of Gabrg2 [electron microscopy, immunodetection assay: PMID 9464994]
   occurs in: postsynaptic specialization membrane (part of glutamatergic synapse (part of cerebellum)) [PMID 9464994]

2. activity of Gabrg2 [electron microscopy, immunodetection assay: PMID 9464994]
   occurs in: postsynaptic specialization membrane (part of GABA-ergic synapse (part of cerebellum)) [PMID 9464994]